A drug

[Properties]
- Formula: C7H6O3. C3H4N2
- Exact mass: 206.0691
- Mol weight: 206.20
- Component: Imidazole, Salicylic acid

[Efficacy]
- Analgesic, Anti-inflammatory

[Class]
- Anti-inflammatory
- DG01504  Nonsteroidal anti-inflammatory drug (NSAID)
- DG01909  Anti-inflammatory drug, salicylic acid derivatives

This drug is Imidazole salicylate (INN).
KEGG drug D07293
Also called: Selezen (TN)

[Classification]
- Anatomical Therapeutic Chemical (ATC) classification > N NERVOUS SYSTEM > N02 ANALGESICS > N02B OTHER ANALGESICS AND ANTIPYRETICS > N02BA Salicylic acid and derivatives > N02BA16 Imidazole salicylate
- Drug groups > Anti-inflammatory > DG01504  Nonsteroidal anti-inflammatory drug (NSAID) > DG01909  Anti-inflammatory drug, salicylic acid derivatives

[Comment]
- Salicylic acid derivative
- ATC code: N02BA16

[Cross-references]
- CAS: 36364-49-5
- PubChem: 51091630
- LigandBox: D07293
- J-GLOBAL: J407.281B
